Type: synthetic organic

Targets:
- mGlu2 receptor [GRM2] (allosteric modulator, negative; pKi 6.1; human; PMID 21105727)
- mGlu2 receptor [GRM2] (allosteric modulator, negative; pIC50 6.0; human; PMID 21105727)
- mGlu3 receptor [GRM3] (allosteric modulator, positive; pEC50 5.0; human; PMID 21105727)

Ligand: compound 4 [PMID: 21105727]